Organism: Myceliophthora thermophila ATCC 42464
Core enzymes: PKS-NRPS

Genes, in cluster order
- ucsR (MYCTH_2303692; AEO57478.1): transcription factor UcsR
- MYCTH_2303693 (AEO57479.1): hypothetical protein MYCTH_2303693
- MYCTH_2303695 (AEO57480.1): peptidase MYCTH_2303695
- ucsA (MYCTH_68164; AEO57481.1): polyketide synthase-nonribosomal peptide synthetase UcsA
- ucsB (MYCTH_50128; AEO57482.1): methyltransferase UcsB
- ucsF (MYCTH_115957; AEO57483.1): 2OG-Fe(II)-dependent dioxygenase UcsF
- ucsG (MYCTH_2303701; AEO57484.1): pyrroline-5-carboxylate reductase UcsG
- ucsH (MYCTH_2303702; AEO57485.1): Diels-Alderase UcsH
- ucsI (MYCTH_2138881; AEO57486.1): dehydrogenase UcsI
- ucsJ (MYCTH_2303707; AEO57487.1): short-chain dehydrogenase/reductase UcsJ
- ucsK (MYCTH_81364; AEO57488.1): cytochrome P450 monooxygenase UcsK
- ucsC (MYCTH_2303709; AEO57489.1): alpha/beta hydrolase UcsC
- ucsD (MYCTH_50920; AEO57490.1): major facilitator superfamily transporter UcsD
- ucsL (MYCTH_48716; AEO57491.1): trans-acting enoylreductase UcsL

References: PMID 29373009, doi:10.1021/jacs.8b00056

The cluster makes UCS1025A (FunBGCs FBGC00601).